Reaction: H2O + IERPKpSerFSTEK <-> Phosphate + IERPKSFSTEK (SABIO-RK)

Saccharomyces cerevisiae: phosphoprotein phosphatase (EC 3.1.3.16), PTC7 (P38797). Source: Ptc7p Dephosphorylates Select Mitochondrial Proteins to Enhance Metabolic Function (PMID 28076776).
  IERPKpSerFSTEK + H2O => Phosphate + IERPKSFSTEK; cofactor Mn2+; rate law Michaelis-Menten; recombinant; pH 8, 22 °C; concentration(Mn2+) 0.005 M, Vmax 3.643 ± 0.147 M s^-1 g^-1, Km(IERPKpSerFSTEK) 0.0001557 ± 1.417e-05 M, concentration(IERPKpSerFSTEK) 4e-07 to 0.0004 M
  H2O + IERPKpSerFSTEK => IERPKSFSTEK + Phosphate; cofactor Mn2+